DHCR7
Type: protein
Organism: Homo sapiens
Identifier: Q9UBM7
Protein name: 7-dehydrocholesterol reductase

Curated causal relations that act on it:
- DHCR24 (Delta(24)-sterol reductase) up-regulates the activity of DHCR7 by binding.
  Evidence (PMID 25637936; Cricetulus griseus, CHO cell): DHCR7 coimmunoprecipitates DHCR24. Overexpression of functional DHCR24 increases DHCR7 activity. Because knockdown of DHCR24 has no effect on DHCR7 mRNA (Fig. 3A), this implies that this phenomenon is occurring posttranscriptionally. Thus, the interaction between the two terminal steps of cholesterol synthesis appears to have functional consequences.